Reaction: H2O + 3-beta-D-Glucosido lithocholic acid <-> beta-D-Glucose + 3alpha-Hydroxy-5beta-cholanate (SABIO-RK)

Homo sapiens: glucosylceramidase (EC 3.2.1.45), GBA2 (Q9HCG7). Source: Purification and characterization of a microsomal bile acid beta-glucosidase from human liver (PMID 9111029).
  3-beta-D-Glucosido lithocholic acid + H2O => 3alpha-Hydroxy-5beta-cholanate + beta-D-Glucose; tissue liver; rate law Michaelis-Menten; pH 5, 37 °C; Km(3-beta-D-Glucosido lithocholic acid) 1.7e-06 ± 2e-07 M, concentration(3-beta-D-Glucosido lithocholic acid) 5e-07 to 1e-05 M, kcat/Km(3-beta-D-Glucosido lithocholic acid) 2.452e+07 M^-1 s^-1, kcat 41.67 s^-1, Vmax 0.0004167 mol s^-1 g^-1
  H2O + 3-beta-D-Glucosido lithocholic acid => beta-D-Glucose + 3alpha-Hydroxy-5beta-cholanate; tissue liver; inhibited by 1-Deoxynojirimycin; rate law Inhibition; pH 5, 37 °C; concentration(1-Deoxynojirimycin) 0 to 0.002 M, kcat 41.67 s^-1, concentration(3-beta-D-Glucosido lithocholic acid) 9e-06 M, Vmax 0.0004167 mol s^-1 g^-1, IC50(1-Deoxynojirimycin) 5e-05 M
  3-beta-D-Glucosido lithocholic acid + H2O => 3alpha-Hydroxy-5beta-cholanate + beta-D-Glucose; tissue liver; inhibited by N-(9-Carboxynonyl)-1-deoxynojirimycin; rate law Inhibition; pH 5, 37 °C; Vmax 0.0004167 mol s^-1 g^-1, concentration(3-beta-D-Glucosido lithocholic acid) 9e-06 M, concentration(N-(9-Carboxynonyl)-1-deoxynojirimycin) 0 to 0.002 M, IC50(N-(9-Carboxynonyl)-1-deoxynojirimycin) 2e-08 M, kcat 41.67 s^-1
  H2O + 3-beta-D-Glucosido lithocholic acid => beta-D-Glucose + 3alpha-Hydroxy-5beta-cholanate; tissue liver; inhibited by N-Dodecyl-1-deoxynojirimycin; rate law Inhibition; pH 5, 37 °C; concentration(N-Dodecyl-1-deoxynojirimycin) 0 to 0.002 M, kcat 41.67 s^-1, IC50(N-Dodecyl-1-deoxynojirimycin) 2e-09 M, Vmax 0.0004167 mol s^-1 g^-1, concentration(3-beta-D-Glucosido lithocholic acid) 9e-06 M
  3-beta-D-Glucosido lithocholic acid + H2O => 3alpha-Hydroxy-5beta-cholanate + beta-D-Glucose; tissue liver; inhibited by Bromoconduritol; rate law Inhibition; pH 5, 37 °C; Vmax 0.0004167 mol s^-1 g^-1, concentration(Bromoconduritol) 0 to 0.002 M, IC50(Bromoconduritol) 5e-05 M, kcat 41.67 s^-1, concentration(3-beta-D-Glucosido lithocholic acid) 9e-06 M
  H2O + 3-beta-D-Glucosido lithocholic acid => 3alpha-Hydroxy-5beta-cholanate + beta-D-Glucose; tissue liver; inhibited by Conduritol B epoxide
  3-beta-D-Glucosido lithocholic acid + H2O => 3alpha-Hydroxy-5beta-cholanate + beta-D-Glucose; tissue liver; inhibited by Bromoconduritol B epoxide